Pathway: GMP biosynthesis
Organism: Thermus thermophilus (strain ATCC 27634 / DSM 579 / HB8)

Class: Purine metabolism

Sub-pathway: GMP from XMP (L-Gln route)
Step 1 of 1: GMP synthase [glutamine-hydrolyzing], gene guaA (TTHA1552), UniProt Q5SI28, EC 6.3.5.2
  XMP + L-glutamine + ATP + H2O = GMP + L-glutamate + AMP + diphosphate + 2 H(+) [RHEA:11680]
  Function: Catalyzes the synthesis of GMP from XMP.
  Evidence for the pathway: by sequence model
